EC 1.8.1.2: assimilatory sulfite reductase (NADPH)

Other names: sulfite reductase (NADPH)
Class: Oxidoreductases (EC 1.-.-.-) > Acting on a sulfur group of donors (EC 1.8.-.-) > With NAD(+) or NADP(+) as acceptor (EC 1.8.1.-)
Reaction catalysed:
- hydrogen sulfide + 3 NADP(+) + 3 H2O = sulfite + 3 NADPH + 4 H(+)
Rhea reactions: hydrogen sulfide + 3 NADP(+) + 3 H2O = sulfite + 3 NADPH + 4 H(+) (RHEA:13801)
Comments:
- The enzyme, which catalyzes the six-electron reduction of sulfite to sulfide, is involved in sulfate assimilation in bacteria and yeast.
- Different from EC 1.8.1.22, which is involved in prokaryotic sulfur-based energy metabolism.
Cofactors recorded on its proteins: siroheme (179), [4Fe-4S] cluster (179), FAD (60), FMN (60)
Pathways recorded on its proteins:
- Sulfur metabolism; hydrogen sulfide biosynthesis; hydrogen sulfide from sulfite (NADPH route) (238)

Swiss-Prot proteins (239 in 177 organisms):
- Acidithiobacillus ferrooxidans (strain ATCC 23270 / DSM 14882 / CIP 104768 / NCIMB 8455) (Ferrobacillus ferrooxidans (strain ATCC 23270)): cysI (B7JAM6)
- Acidithiobacillus ferrooxidans (strain ATCC 53993 / BNL-5-31) (Leptospirillum ferrooxidans (ATCC 53993)): cysI (B5EQW2)
- Actinobacillus pleuropneumoniae (Haemophilus pleuropneumoniae): cysI (Q8VSR0)
- Actinobacillus pleuropneumoniae serotype 3 (strain JL03): cysI (B0BT17)
- Actinobacillus pleuropneumoniae serotype 5b (strain L20): cysI (A3N3D8)
- Actinobacillus pleuropneumoniae serotype 7 (strain AP76): cysI (B3GZ95)
- Actinobacillus succinogenes (strain ATCC 55618 / DSM 22257 / CCUG 43843 / 130Z): cysI (A6VPZ1)
- Aeromonas hydrophila subsp. hydrophila (strain ATCC 7966 / DSM 30187 / BCRC 13018 / CCUG 14551 / JCM 1027 / KCTC 2358 / NCIMB 9240 / NCTC 8049): cysI (A0KNL0)
- Afipia carboxidovorans (strain ATCC 49405 / DSM 1227 / KCTC 32145 / OM5) (Oligotropha carboxidovorans): cysI (B6JCW3)
- Aliivibrio fischeri (strain ATCC 700601 / ES114) (Vibrio fischeri): cysI (Q5E840), cysJ (Q5E841)
- Aliivibrio fischeri (strain MJ11) (Vibrio fischeri): cysI (B5FGI9)
- Aliivibrio salmonicida (strain LFI1238) (Vibrio salmonicida (strain LFI1238)): cysI (B6ELM5)
- Alteromonas mediterranea (strain DSM 17117 / CIP 110805 / LMG 28347 / Deep ecotype): cysI (B4RYS6)
- Anoxybacillus flavithermus (strain DSM 21510 / WK1): cysI (B7GJU8)
- Bacillus licheniformis (strain ATCC 14580 / DSM 13 / JCM 2505 / CCUG 7422 / NBRC 12200 / NCIMB 9375 / NCTC 10341 / NRRL NRS-1264 / Gibson 46): cysI (Q65L57)
- Bacillus pumilus (strain SAFR-032): cysI (A8FDY3)
- Bacillus subtilis (strain 168): cysI (O32213), cysJ (O32214)
- Bacillus velezensis (strain DSM 23117 / BGSC 10A6 / LMG 26770 / FZB42) (Bacillus amyloliquefaciens subsp. plantarum): cysI (A7Z8R5)
- Baumannia cicadellinicola subsp. Homalodisca coagulata: cysI (Q1LTP2), cysJ (Q1LTP1)
- Blochmanniella floridana: cysI (Q7VQH1), cysJ (Q7VQH2)
- Blochmanniella pennsylvanica (strain BPEN): cysI (Q493N3)
- Bordetella petrii (strain ATCC BAA-461 / DSM 12804 / CCUG 43448 / CIP 107267 / Se-1111R): cysI (A9IT77)
- Brevibacillus brevis (strain 47 / JCM 6285 / NBRC 100599): cysI (C0Z9X2)
- Buchnera aphidicola subsp. Acyrthosiphon pisum (strain 5A): cysI (B8D9K5)
- Buchnera aphidicola subsp. Acyrthosiphon pisum (strain APS) (Acyrthosiphon pisum symbiotic bacterium): cysI (P57502), cysJ (P57503)
- Buchnera aphidicola subsp. Acyrthosiphon pisum (strain Tuc7): cysI (B8D7V7)
- Buchnera aphidicola subsp. Schizaphis graminum (strain Sg): cysI (P0C0B2), cysJ (Q8K9D3)
- Chromohalobacter israelensis (strain ATCC BAA-138 / DSM 3043 / CIP 106854 / NCIMB 13768 / 1H11) (Chromohalobacter salexigens): cysI (Q1QU16)
- Citrobacter koseri (strain ATCC BAA-895 / CDC 4225-83 / SGSC4696): cysI (A8ANX0), cysJ (A8ANX1)
- Colwellia psychrerythraea (strain 34H / ATCC BAA-681) (Vibrio psychroerythus): cysI (Q47UW8)
- Cronobacter sakazakii (strain ATCC BAA-894) (Enterobacter sakazakii): cysI (A7MJ64), cysJ (A7MJ63)
- Dickeya chrysanthemi (strain Ech1591) (Dickeya zeae (strain Ech1591)): cysI (C6CLS0)
- Enterobacter sp. (strain 638): cysI (A4WDW0), cysJ (A4WDW1)
- Erwinia tasmaniensis (strain DSM 17950 / CFBP 7177 / CIP 109463 / NCPPB 4357 / Et1/99): cysI (B2VG06)
- Escherichia coli (strain 55989 / EAEC): cysI (B7LEI2)
- Escherichia coli (strain ATCC 8739 / DSM 1576 / NBRC 3972 / NCIMB 8545 / WDCM 00012 / Crooks): cysI (B1IU78), cysJ (B1IU77)
- Escherichia coli (strain B / BL21-DE3): cysI (C5W865)
- Escherichia coli (strain B / REL606): cysI (C6UCN7)
- Escherichia coli (strain K12 / MC4100 / BW2952): cysI (C4ZZR7)
- Escherichia coli (strain K12): cysI (P17846), cysJ (P38038)
- Escherichia coli (strain SE11): cysI (B6I6F7)
- Escherichia coli (strain SMS-3-5 / SECEC): cysI (B1LQ86)
- Escherichia coli (strain UTI89 / UPEC): cysI (Q1R7T5), cysJ (Q1R7T4)
- Escherichia coli O127:H6 (strain E2348/69 / EPEC): cysI (B7UHH5)
- Escherichia coli O139:H28 (strain E24377A / ETEC): cysI (A7ZQK6), cysJ (A7ZQK7)
- Escherichia coli O157:H7: cysI (Q8X7U2), cysJ (Q8X7U1)
- Escherichia coli O157:H7 (strain EC4115 / EHEC): cysI (B5Z3C6)
- Escherichia coli O17:K52:H18 (strain UMN026 / ExPEC): cysI (B7N6Z7)
- Escherichia coli O1:K1 / APEC: cysI (A1AEU9), cysJ (A1AEV0)
- Escherichia coli O45:K1 (strain S88 / ExPEC): cysI (B7MKN0)
- Escherichia coli O6:H1 (strain CFT073 / ATCC 700928 / UPEC): cysI (Q8FEI8), cysJ (Q8FEI7)
- Escherichia coli O6:K15:H31 (strain 536 / UPEC): cysI (Q0TEA3), cysJ (Q0TEA2)
- Escherichia coli O7:K1 (strain IAI39 / ExPEC): cysI (B7NTA0)
- Escherichia coli O8 (strain IAI1): cysI (B7LXH6)
- Escherichia coli O81 (strain ED1a): cysI (B7MYR1)
- Escherichia coli O9:H4 (strain HS): cysI (A8A3P4), cysJ (A8A3P5)
- Escherichia fergusonii (strain ATCC 35469 / DSM 13698 / CCUG 18766 / IAM 14443 / JCM 21226 / LMG 7866 / NBRC 102419 / NCTC 12128 / CDC 0568-73): cysI (B7LWN9)
- Geobacillus kaustophilus (strain HTA426): cysI (Q5L041)
- Geobacillus thermodenitrificans (strain NG80-2): cysI (A4IMT6)
- Halalkalibacterium halodurans (strain ATCC BAA-125 / DSM 18197 / FERM 7344 / JCM 9153 / C-125) (Bacillus halodurans): cysI (Q9KF75)
- Klebsiella pneumoniae subsp. pneumoniae (strain ATCC 700721 / MGH 78578): cysI (A6TD48), cysJ (A6TD49)
- Klebsiella variicola (strain 342) (Klebsiella pneumoniae): cysI1 (B5XV25), cysI2 (B5Y1B5)
- Leptospira biflexa serovar Patoc (strain Patoc 1 / ATCC 23582 / Paris): cysI (B0SNL6)
- Leptospira biflexa serovar Patoc (strain Patoc 1 / Ames): cysI (B0SF75)
- Lysinibacillus sphaericus (strain C3-41): cysI (B1HXC1)
- Mannheimia succiniciproducens (strain KCTC 0769BP / MBEL55E): cysI (Q65T54), cysJ (Q65T53)
- Methylobacterium nodulans (strain LMG 21967 / CNCM I-2342 / ORS 2060): cysI (B8IRY2)
- Methylobacterium radiotolerans (strain ATCC 27329 / DSM 1819 / JCM 2831 / NBRC 15690 / NCIMB 10815 / 0-1): cysI (B1LS97)
- Methylobacterium sp. (strain 4-46): cysI (B0U8Y9)
- Methylocella silvestris (strain DSM 15510 / CIP 108128 / LMG 27833 / NCIMB 13906 / BL2): cysI (B8EKI5)
- Methylorubrum extorquens (strain ATCC 14718 / DSM 1338 / JCM 2805 / NCIMB 9133 / AM1) (Methylobacterium extorquens): cysI (C5APZ1)
- Methylorubrum extorquens (strain CM4 / NCIMB 13688) (Methylobacterium extorquens): cysI (B7L0Y4)
- Methylorubrum extorquens (strain PA1) (Methylobacterium extorquens): cysI (A9W4X6)
- Methylorubrum populi (strain ATCC BAA-705 / NCIMB 13946 / BJ001) (Methylobacterium populi): cysI (B1Z7C5)
- Musicola paradisiaca (strain Ech703) (Dickeya paradisiaca) (Dickeya dadantii): cysI (C6CAW9)
- Myxococcus xanthus (strain DK1622): cysI (Q1D9W9)
- Neisseria meningitidis serogroup A / serotype 4A (strain DSM 15465 / Z2491): cysI (Q9JUD9), cysJ (Q9JUD8)
- Neisseria meningitidis serogroup B (strain ATCC BAA-335 / MC58): cysI1 (Q9JS33), cysJ1 (Q9JS45)
- Neisseria meningitidis serogroup C (strain 053442): cysI (A9LZ72), cysJ (A9LZ73)
- Neisseria meningitidis serogroup C / serotype 2a (strain ATCC 700532 / DSM 15464 / FAM18): cysI (A1KU05), cysJ (A1KU06)
- Nitrobacter hamburgensis (strain DSM 10229 / NCIMB 13809 / X14): cysI (Q1QQC7)
- Nitrobacter winogradskyi (strain ATCC 25391 / DSM 10237 / CIP 104748 / NCIMB 11846 / Nb-255): cysI (Q3SV33)
- Nitrosococcus oceani (strain ATCC 19707 / BCRC 17464 / JCM 30415 / NCIMB 11848 / C-107): cysI (Q3JBJ1)
- Nitrosomonas europaea (strain ATCC 19718 / CIP 103999 / KCTC 2705 / NBRC 14298): cysI (Q82W45)
- Nitrosomonas eutropha (strain DSM 101675 / C91 / Nm57): cysI (Q0AGU3)
- Oceanobacillus iheyensis (strain DSM 14371 / CIP 107618 / JCM 11309 / KCTC 3954 / HTE831): cysI (Q8EQP0)
- Paenibacillus sp. (strain JDR-2): cysI (C6CXN6)
- Pectobacterium atrosepticum (strain SCRI 1043 / ATCC BAA-672) (Erwinia carotovora subsp. atroseptica): cysI (Q6D1A2), cysJ (Q6D1A1)
- Pectobacterium carotovorum subsp. carotovorum (strain PC1): cysI1 (C6DCZ7), cysI2 (C6DDH3)
- Photobacterium profundum (strain SS9): cysI (Q6LM59), cysJ (Q6LM58)
- Photorhabdus laumondii subsp. laumondii (strain DSM 15139 / CIP 105565 / TT01) (Photorhabdus luminescens subsp. laumondii): cysI (Q7N8L5), cysJ (Q7N8L6)
- Proteus mirabilis (strain HI4320): cysI (B4F234)
- Pseudoalteromonas atlantica (strain T6c / ATCC BAA-1087): cysI (Q15NK1)
- Pseudoalteromonas translucida (strain TAC 125): cysI (Q3IFM1)
- Psychromonas ingrahamii (strain DSM 17664 / CCUG 51855 / 37): cysI (A1T054)
- Saccharomyces cerevisiae (strain ATCC 204508 / S288c) (Baker's yeast): MET10 (P39692), MET5 (P47169)
- Salmonella agona (strain SL483): cysI (B5F430)
- Salmonella arizonae (strain ATCC BAA-731 / CDC346-86 / RSK2980): cysI (A9MF17), cysJ (A9MF16)
- Salmonella choleraesuis (strain SC-B67): cysI (Q57KH8), cysJ (Q57KH7)
- Salmonella dublin (strain CT_02021853): cysI (B5FTU2)
- Salmonella enteritidis PT4 (strain P125109): cysI (B5QW35)
- Salmonella gallinarum (strain 287/91 / NCTC 13346): cysI (B5RDS0)
- Salmonella heidelberg (strain SL476): cysI (B4TFY4)
- Salmonella newport (strain SL254): cysI (B4T474)
- Salmonella paratyphi A (strain AKU_12601): cysI (B5BEZ8)
- Salmonella paratyphi A (strain ATCC 9150 / SARB42): cysI (Q5PEH8), cysJ (Q5PEH7)
- Salmonella paratyphi B (strain ATCC BAA-1250 / SPB7): cysI (A9N2E5), cysJ (A9N2E6)
- Salmonella paratyphi C (strain RKS4594): cysI (C0PXC5)
- Salmonella schwarzengrund (strain CVM19633): cysI (B4TTX8)
- Salmonella typhi: cysI (Q8Z459), cysJ (Q8Z458)
- Salmonella typhimurium (strain LT2 / SGSC1412 / ATCC 700720): cysI (P17845), cysJ (P38039)
- Schizosaccharomyces pombe (strain 972 / ATCC 24843) (Fission yeast): SPCC584.01c (Q09878), sir1 (Q1K9C2)
- Serratia proteamaculans (strain 568): cysI (A8G9X7), cysJ (A8G9X6)
- Shewanella amazonensis (strain ATCC BAA-1098 / SB2B): cysI (A1S9I4)
- Shewanella baltica (strain OS155 / ATCC BAA-1091): cysI (A3D829)
- Shewanella baltica (strain OS185): cysI (A6WJT5)
- Shewanella baltica (strain OS195): cysI (A9L2P8)
- Shewanella baltica (strain OS223): cysI (B8EE51)
- Shewanella denitrificans (strain OS217 / ATCC BAA-1090 / DSM 15013): cysI (Q12QQ5)
- Shewanella frigidimarina (strain NCIMB 400): cysI (Q07Y86)
- Shewanella halifaxensis (strain HAW-EB4): cysI (B0TTE4)
- Shewanella loihica (strain ATCC BAA-1088 / PV-4): cysI (A3QAP0)
- Shewanella oneidensis (strain ATCC 700550 / JCM 31522 / CIP 106686 / LMG 19005 / NCIMB 14063 / MR-1): cysI (Q8EB00), cysJ (Q8EAZ9)
- Shewanella pealeana (strain ATCC 700345 / ANG-SQ1): cysI (A8H094)
- Shewanella piezotolerans (strain WP3 / JCM 13877): cysI (B8CJV9)
- Shewanella putrefaciens (strain CN-32 / ATCC BAA-453): cysI (A4Y9Z3)
- Shewanella sediminis (strain HAW-EB3): cysI (A8FZY7)
- Shewanella sp. (strain ANA-3): cysI (A0KTH5), cysJ (A0KTH4)
- Shewanella sp. (strain MR-4): cysI (Q0HFL7), cysJ (Q0HFL6)
- Shewanella sp. (strain MR-7): cysI (Q0HYB3), cysJ (Q0HYB4)
- Shewanella sp. (strain W3-18-1): cysI (A1RGD7)
- Shewanella woodyi (strain ATCC 51908 / MS32): cysI (B1KE86)
- Shigella boydii serotype 18 (strain CDC 3083-94 / BS512): cysI (B2TZH1)
- Shigella boydii serotype 4 (strain Sb227): cysI (Q31XM5), cysJ (Q31XM4)
- Shigella dysenteriae serotype 1 (strain Sd197): cysI (Q32CG4), cysJ (Q32CG3)
- Shigella flexneri: cysI (Q83QE0), cysJ (Q83QD9)
- Shigella flexneri serotype 5b (strain 8401): cysI (Q0T1I7), cysJ (Q0T1I8)
- Shigella sonnei (strain Ss046): cysI (Q3YY95), cysJ (Q3YY94)
- Shouchella clausii (strain KSM-K16) (Alkalihalobacillus clausii): cysI (Q5WKE7)
- Sodalis glossinidius (strain morsitans): cysI (Q2NVN3), cysJ (Q2NVN4)
- Staphylococcus carnosus (strain TM300): cysI (B9DLM4)
- Staphylococcus epidermidis (strain ATCC 12228 / FDA PCI 1200): cysI (Q8CMX5)
- Staphylococcus epidermidis (strain ATCC 35984 / DSM 28319 / BCRC 17069 / CCUG 31568 / BM 3577 / RP62A): cysI (Q5HKZ7)
- Staphylococcus haemolyticus (strain JCSC1435): cysI (Q4L9F1)
- Staphylococcus saprophyticus subsp. saprophyticus (strain ATCC 15305 / DSM 20229 / NCIMB 8711 / NCTC 7292 / S-41): cysI (Q49UL9)
- Thiocapsa roseopersicina: cysI (P52673), cysJ (P52674)
- Tolumonas auensis (strain DSM 9187 / NBRC 110442 / TA 4): cysI (C4L9J8)
- Vibrio atlanticus (strain LGP32) (Vibrio splendidus (strain Mel32)): cysI (B7VI85)
- Vibrio campbellii (strain ATCC BAA-1116): cysI (A7MSZ7)
- Vibrio cholerae serotype O1 (strain ATCC 39315 / El Tor Inaba N16961): cysI (Q9KUX3), cysJ (Q9KUX4)
- Vibrio cholerae serotype O1 (strain ATCC 39541 / Classical Ogawa 395 / O395): cysI (A5F3I5), cysJ (A5F3I4)
- Vibrio cholerae serotype O1 (strain M66-2): cysI (C3LRB7)
- Vibrio parahaemolyticus serotype O3:K6 (strain RIMD 2210633): cysI (Q87L91), cysJ (Q87L90)
- Vibrio vulnificus (strain CMCP6): cysI (Q8DCK1), cysJ (Q8DCK2)
- Vibrio vulnificus (strain YJ016): cysI (Q7MHA6), cysJ (Q7MHA5)
- Xanthomonas campestris pv. campestris (strain 8004): cysI (Q4UY08)
- Xanthomonas campestris pv. campestris (strain ATCC 33913 / DSM 3586 / NCPPB 528 / LMG 568 / P 25): cysI (Q8P608)
- Xanthomonas campestris pv. campestris (strain B100): cysI (B0RPG6)
- Xanthomonas citri pv. citri (strain 306): cysI (Q8PHC8)
- Xanthomonas euvesicatoria pv. vesicatoria (strain 85-10) (Xanthomonas campestris pv. vesicatoria): cysI (Q3BPY4)
- Xanthomonas oryzae pv. oryzae (strain KACC10331 / KXO85): cysI (Q8KQT8)
- Xanthomonas oryzae pv. oryzae (strain MAFF 311018): cysI (Q2P0H2)
- Xanthomonas oryzae pv. oryzae (strain PXO99A): cysI (B2SI05)
- Xylella fastidiosa (strain 9a5c): cysI (Q9PD81)
- Xylella fastidiosa (strain M12): cysI (B0U6W0)
- Xylella fastidiosa (strain M23): cysI (B2IA31)
- Xylella fastidiosa (strain Temecula1 / ATCC 700964): cysI (Q87DH0)
- Yersinia enterocolitica serotype O:8 / biotype 1B (strain NCTC 13174 / 8081): cysI (A1JJS3), cysJ (A1JJS2)
- Yersinia pestis: cysI (Q8ZBN7), cysJ (Q8ZBN6)
- Yersinia pestis (strain Pestoides F): cysI (A4TPY6), cysJ (A4TPY5)
- Yersinia pestis bv. Antiqua (strain Antiqua): cysI (Q1C3Z1), cysJ (Q1C3Z0)
- Yersinia pestis bv. Antiqua (strain Nepal516): cysI (Q1CLS7), cysJ (Q1CLS8)
- Yersinia pseudotuberculosis serotype I (strain IP32953): cysI (Q66ED3), cysJ (Q66ED4)
- Yersinia pseudotuberculosis serotype IB (strain PB1/+): cysI (B2K566)
- Yersinia pseudotuberculosis serotype O:1b (strain IP 31758): cysI (A7FLY9), cysJ (A7FLZ0)
- Yersinia pseudotuberculosis serotype O:3 (strain YPIII): cysI (B1JK04)
- Zymomonas mobilis subsp. mobilis (strain ATCC 31821 / ZM4 / CP4): cysI (Q5NRM2), cysJ (Q5NRM1)
